Relations of Homo sapiens BRME1 in Comparative Toxicogenomics Database, through Pathway Commons

BRME1 is affected by Aflatoxin B2 alpha [PMID 30157460]; Arsenic [PMID 25304211]; FR900359 [PMID 37730182]; acrylamide [PMID 32763439]; aflatoxin B1 [PMID 30157460]; aristolochic acid A [PMID 33212167]; benzo[a]pyrene [PMID 27901495]; bisphenol A [PMID 31601247]; caffeine [PMID 35688186]; fulvestrant [PMID 31601247]; sodium arsenite [PMID 29301061, 34032870].